Imam2013 - Metabolic network in Rhodobacter sphaeroides (iRsp1140) (BioModels MODEL1304240000): Pentose phosphate pathway
Organism: Cereibacter sphaeroides
20 reactions and 23 genes.

1. fructose-bisphosphate aldolase (RXN0555)
   D-Fructose1,6-bisphosphate ⇌ Glyceronephosphate + D-Glyceraldehyde3-phosphate  (cytosol)
   Genes: RSP_4045 or RSP_3270 or RSP_1283

2. fructose-bisphosphate aldolase (RXN0571)
   Sedoheptulose1,7-bisphosphate ⇌ Glyceronephosphate + D-Erythrose4-phosphate  (cytosol)
   Genes: RSP_4045 or RSP_3270 or RSP_1283

3. transketolase (RXN0553)
   D-Fructose6-phosphate + D-Glyceraldehyde3-phosphate ⇌ D-Erythrose4-phosphate + D-Xylulose5-phosphate  (cytosol)
   Genes: RSP_2956 or RSP_3268

4. transketolase (RXN0554)
   Sedoheptulose7-phosphate + D-Glyceraldehyde3-phosphate ⇌ D-Ribose5-phosphate + D-Xylulose5-phosphate  (cytosol)
   Genes: RSP_2956 or RSP_3268

5. ribose-5-phosphate isomerase A (RXN0561)
   D-Ribose5-phosphate ⇌ D-Ribulose5-phosphate  (cytosol)
   Genes: RSP_0359

6. ribulose-5-phosphate 3-epimerase (RXN0559)
   D-Ribulose5-phosphate ⇌ D-Xylulose5-phosphate  (cytosol)
   Genes: RSP_2864

7. sugar phosphate isomerase (RXN1097)
   D-Arabinose5-phosphate ⇌ D-Ribulose5-phosphate  (cytosol)
   Genes: RSP_1153

8. phosphopentomutase (RXN0566)
   alpha-D-Ribose1-phosphate ⇌ D-Ribose5-phosphate  (cytosol)
   Genes: RSP_1596 or RSP_2883

9. translaldolase (RXN0560)
   Sedoheptulose7-phosphate + D-Glyceraldehyde3-phosphate ⇌ D-Erythrose4-phosphate + D-Fructose6-phosphate  (cytosol)
   Genes: RSP_0561

10. deoxyribose phosphate aldolase (RXN0562)
   2-Deoxy-D-ribose5-phosphate ⇌ D-Glyceraldehyde3-phosphate + Acetaldehyde  (cytosol)
   Genes: RSP_3739

11. 2-keto-3-deoxy-phosphogluconate aldolase (RXN0567)
   2-Dehydro-3-deoxy-6-phospho-D-gluconate ⇌ D-Glyceraldehyde3-phosphate + Pyruvate  (cytosol)
   Genes: RSP_2645

12. 2-keto-3-deoxy-phosphogluconate aldolase (RXN0568)
   4-Hydroxy-2-oxoglutarate ⇌ Pyruvate + Glyoxylate  (cytosol)
   Genes: RSP_2645

13. D-fructose 1,6-bisphosphatase (RXN0556)
   D-Fructose1,6-bisphosphate + H2O → D-Fructose6-phosphate + Orthophosphate  (cytosol)
   Genes: RSP_1285 or RSP_0404 or RSP_3266

14. glucose-6-phosphate 1-dehydrogenase (RXN0557)
   D-Glucose6-phosphate + NADP ⇌ D-Glucono-1,5-lactone6-phosphate + NADPH + H  (cytosol)
   Genes: RSP_2734

15. 6-phosphogluconolactonase (RXN0558)
   D-Glucono-1,5-lactone6-phosphate + H2O → 6-Phospho-D-gluconate + H  (cytosol)
   Genes: RSP_2735

16. carbohydrate kinase ribokinase family protein (RXN0563)
   ATP + D-Ribose → ADP + D-Ribose5-phosphate + H  (cytosol)
   Genes: RSP_1216 or RSP_3738 or RSP_3692

17. carbohydrate kinase ribokinase family protein (RXN0564)
   Deoxyribose + ATP ⇌ 2-Deoxy-D-ribose5-phosphate + ADP + H  (cytosol)
   Genes: RSP_1216 or RSP_3738 or RSP_3692

18. phosphopentomutase (RXN0565)
   2-Deoxy-D-ribose1-phosphate ⇌ 2-Deoxy-D-ribose5-phosphate  (cytosol)
   Genes: RSP_1596 or RSP_2883

19. quinoprotein glucose dehydrogenase (RXN0569)
   D-Glucose + Ubiquinone ⇌ D-Glucono-1,5-lactone + Ubiquinol  (cytosol)
   Genes: RSP_2673

20. D-isomer specific 2-hydroxyacid dehydrogenase (RXN0570)
   D-Gluconicacid + NADP ⇌ 2-Keto-D-gluconicacid + NADPH + H  (cytosol)
   Genes: RSP_3366

Genes: RSP_2956, RSP_3268, RSP_4045, RSP_3270, RSP_1283, RSP_1285, RSP_0404, RSP_3266, RSP_2734, RSP_2735, RSP_2864, RSP_0561, RSP_0359, RSP_3739, RSP_1216, RSP_3738, RSP_3692, RSP_1596, RSP_2883, RSP_2645, RSP_2673, RSP_3366, RSP_1153